References for The Solute:Sodium Symporter (SSS) Family (TC 2.A.21)

Abramson, J. and E.M. Wright. (2021). Function Trumps Form in Two Sugar Symporters, and. Int J Mol Sci 22:.
Ali, M.U., G.B.J. Mancini, D. Fitzpatrick-Lewis, K.A. Connelly, E. O'Meara, S. Zieroth, and D. Sherifali. (2024). The effectiveness of sodium-glucose co-transporter 2 inhibitors on cardiorenal outcomes: an updated systematic review and meta-analysis. Cardiovasc Diabetol 23: 72.
Althoff, T., H. Hentschel, J. Luig, H. Schütz, M. Kasch, and R.K. Kinne. (2006). Na+-D-glucose cotransporter in the kidney of Squalus acanthias: molecular identification and intrarenal distribution. Am. J. Physiol. Regul Integr Comp Physiol 290: R1094-1104.
Althoff, T., H. Hentschel, J. Luig, H. Schütz, M. Kasch, and R.K. Kinne. (2007). Na+ -D-glucose cotransporter in the kidney of Leucoraja erinacea: molecular identification and intrarenal distribution. Am. J. Physiol. Regul Integr Comp Physiol 292: R2391-2399.
Anba-Mondoloni, J., S. Chaillou, M. Zagorec, and M.C. Champomier-Vergès. (2013). Catabolism of N-acetylneuraminic acid, a fitness function of the food-borne lactic acid bacterium Lactobacillus sakei, involves two newly characterized proteins. Appl. Environ. Microbiol. 79: 2012-2018.
Aouameur, R., S. Da Cal, P. Bissonnette, M.J. Coady, and J.Y. Lapointe. (2007). SMIT2 mediates all myo-inositol uptake in apical membranes of rat small intestine. Am. J. Physiol. Gastrointest. Liver. Physiol. 293(6):G1300-G1307.
Barta, T., W. Sandtner, J. Wachlmayr, C. Hannesschlaeger, A. Ebert, A. Speletz, and A. Horner. (2022). Modeling of SGLT1 in Reconstituted Systems Reveals Apparent Ion-Dependencies of Glucose Uptake and Strengthens the Notion of Water-Permeable Apo States. Front Physiol 13: 874472.
Barwick, K.E., J. Wright, S. Al-Turki, M.M. McEntagart, A. Nair, B. Chioza, A. Al-Memar, H. Modarres, M.M. Reilly, K.J. Dick, A.M. Ruggiero, R.D. Blakely, M.E. Hurles, and A.H. Crosby. (2012). Defective presynaptic choline transport underlies hereditary motor neuropathy. Am J Hum Genet 91: 1103-1107.
Bernal Barquero, C.E., M. Martín, R.C. Geysels, V. Peyret, P. Papendieck, A.M. Masini-Repiso, A.E. Chiesa, and J.P. Nicola. (2022). An Intramolecular Ionic Interaction Linking Defective Sodium/Iodide Symporter Transport to the Plasma Membrane and Dyshormonogenic Congenital Hypothyroidism. Thyroid 32: 19-27.
Borghese, R. and D. Zannoni. (2010). Acetate permease (ActP) Is responsible for tellurite (TeO32-) uptake and resistance in cells of the facultative phototroph Rhodobacter capsulatus. Appl. Environ. Microbiol. 76: 942-944.
Borghese, R., L. Canducci, F. Musiani, M. Cappelletti, S. Ciurli, R.J. Turner, and D. Zannoni. (2016). On the role of a specific insert in acetate permeases (ActP) for tellurite uptake in bacteria: Functional and structural studies. J Inorg Biochem 163: 103-109.
Borghese, R., S. Cicerano, and D. Zannoni. (2011). Fructose increases the resistance of Rhodobacter capsulatus to the toxic oxyanion tellurite through repression of acetate permease (ActP). Antonie Van Leeuwenhoek 100: 655-658.
Bracher, S., C.C. Schmidt, S.I. Dittmer, and H. Jung. (2016). Core Transmembrane Domain 6 Plays a Pivotal Role in the Transport Cycle of the Sodium/Proline Symporter PutP. J. Biol. Chem. 291: 26208-26215.
Bracher, S., K. Guérin, Y. Polyhach, G. Jeschke, S. Dittmer, S. Frey, M. Böhm, and H. Jung. (2016). Glu311 in External Loop 4 of the Sodium/Proline Transporter PutP is Crucial for External Gate Closure. J. Biol. Chem. [Epub: Ahead of Print]
Brosch, P.K., T. Korsa, D. Taban, P. Eiring, S. Hildebrand, J. Neubauer, H. Zimmermann, M. Sauer, R. Shirakashi, C.S. Djuzenova, D. Sisario, and V.L. Sukhorukov. (2022). Glucose and Inositol Transporters, SLC5A1 and SLC5A3, in Glioblastoma Cell Migration. Cancers (Basel) 14:.
Brown, E., S.P. Rajeev, D.J. Cuthbertson, and J.P.H. Wilding. (2019). A review of the mechanism of action, metabolic profile and haemodynamic effects of sodium-glucose co-transporter-2 inhibitors. Diabetes Obes Metab 21Suppl2: 9-18.
Chakrabarti, M., L.M. Amzel, and A.Y. Lau. (2023). Sodium/Iodide Symporter Metastable Intermediates Provide Insights into Conformational Transition between Principal Thermodynamic States. J Phys Chem B 127: 1540-1551.
Chen ML., Yi L., Jin X., Xie Q., Zhang T., Zhou X., Chang H., Fu YJ., Zhu JD., Zhang QY. and Mi MT. (2013). Absorption of resveratrol by vascular endothelial cells through passive diffusion and an SGLT1-mediated pathway. J Nutr Biochem. 24(11):1823-9.
Chen, X., H. Shen, H. Liu, L. Tan, and N. Zhang. (2024). CMTM 6 promotes the development of thyroid cancer by inhibiting NIS activity through activating the MAPK signaling pathway. Funct Integr Genomics 24: 10.
Coady, M.J., B. Wallendorff, D.G. Gagnon, and J.-Y. Lapointe. (2002). Identification of a novel Na+/myo-inositol cotransporter. J. Biol. Chem. 277: 35219-35224.
D''Orazio, G. and B. La Ferla. (2024). Synthesis of a Small Library of Glycoderivative Putative Ligands of SGLT1 and Preliminary Biological Evaluation. Molecules 29:.
Darrouzet, E., S. Lindenthal, D. Marcellin, J.L. Pellequer, and T. Pourcher. (2014). The sodium/iodide symporter: State of the art of its molecular characterization. Biochim. Biophys. Acta. 1838: 244-253.
de Carvalho, F.D. and M. Quick. (2011). Surprising substrate versatility in SLC5A6: Na+-coupled I- transport by the human Na+/multivitamin transporter (hSMVT). J. Biol. Chem. 286: 131-137.
De la Vieja, A., M.D. Reed, C.S. Ginter, and N. Carrasco. (2007). Amino acid residues in transmembrane segment IX of the Na+/I- symporter play a role in its Na+ dependence and are critical for transport activity. J. Biol. Chem. 282: 25290-25298.
Dohán, O., C. Portulano, C. Basquin, A. Reyna-Neyra, L.M. Amzel, and N. Carrasco. (2007). The Na+/I symporter (NIS) mediates electroneutral active transport of the environmental pollutant perchlorate. Proc. Natl. Acad. Sci. U.S.A. 104: 20250-20255.
Dus, M., M. Ai, and G.S. Suh. (2013). Taste-independent nutrient selection is mediated by a brain-specific Na+ /solute co-transporter in Drosophila. Nat Neurosci 16: 526-528.
Eleftheriadou, A.M., S. Mehl, K. Renko, R.H. Kasim, J.A. Schaefer, W.B. Minich, and L. Schomburg. (2020). Re-visiting autoimmunity to sodium-iodide symporter and pendrin in thyroid disease. Eur J Endocrinol 183: 571-580.
Elías, A., W. Díaz-Vásquez, M.J. Abarca-Lagunas, T.G. Chasteen, F. Arenas, and C.C. Vásquez. (2015). The ActP acetate transporter acts prior to the PitA phosphate carrier in tellurite uptake by Escherichia coli. Microbiol Res 177: 15-21.
Erokhova, L., A. Horner, N. Ollinger, C. Siligan, and P. Pohl. (2016). The Sodium Glucose Cotransporter SGLT1 Is an Extremely Efficient Facilitator of Passive Water Transport. J. Biol. Chem. 291: 9712-9720.
Eskandari, S., D.D.F. Loo, G. Dai, O. Levy, E.M. Wright, and N. Carrasco. (1997). Thyroid Na+/I- symporter: mechanism, stoichiometry, and specificity. J. Biol. Chem. 272: 27230-27238.
Faham, S., A. Watanabe, G.M. Besserer, D. Cascio, A. Specht, B.A. Hirayama, E.M. Wright, and J. Abramson. (2008). The crystal structure of a sodium galactose transporter reveals mechanistic insights into Na+/sugar symport. Science 321: 810-814.
Feng, F., L. Yehia, Y. Ni, Y.S. Chang, S.M. Jhiang, and C. Eng. (2018). A Nonpump Function of Sodium Iodide Symporter in Thyroid Cancer via Cross-talk with PTEN Signaling. Cancer Res 78: 6121-6133.
Ferté, L., A. Marino, S. Battault, L. Bultot, A. Van Steenbergen, A. Bol, J. Cumps, A. Ginion, H. Koepsell, L. Dumoutier, L. Hue, S. Horman, L. Bertrand, and C. Beauloye. (2021). New insight in understanding the contribution of SGLT1 in cardiac glucose uptake: evidence for a truncated form in mice and humans. Am. J. Physiol. Heart Circ Physiol 320: H838-H853.
Fisher, D.J., R.E. Fernández, N.E. Adams, and A.T. Maurelli. (2012). Uptake of biotin by Chlamydia Spp. through the use of a bacterial transporter (BioY) and a host-cell transporter (SMVT). PLoS One 7: e46052.
Frank, H., N. Gröger, M. Diener, C. Becker, T. Braun, and T. Boettger. (2008). Lactaturia and loss of sodium-dependent lactate uptake in the colon of SLC5A8-deficient mice. J. Biol. Chem. 283: 24729-24737.
Gimenez, R., M.F. Nuñez, J. Badia, J. Aguilar, and L. Baldoma. (2003). The gene yjcG, cotranscribed with the gene acs, encodes an acetate permease in Escherichia coli. J. Bacteriol. 185: 6448-6455.
Gopal, E., S. Miyauchi, P.M. Martin, S. Ananth, P. Roon, S.B. Smith, and V. Ganapathy. (2007). Transport of nicotinate and structurally related compounds by human SMCT1 (SLC5A8) and its relevance to drug transport in the mammalian intestinal tract. Pharm Res 24: 575-584.
Gopal, E., Y.J. Fei, M. Sugawara, S. Miyauchi, L. Zhuang, P. Martin, S.B. Smith, P.D. Prasad, and V. Ganapathy. (2004). Expression of slc5a8 in kidney and its role in Na+-coupled transport of lactate. J. Biol. Chem. 279: 44522-44532.
Guo, Y., Z. Ran, Y. Zhang, Z. Song, L. Wang, L. Yao, M. Zhang, J. Xin, and X. Mao. (2020). Marein ameliorates diabetic nephropathy by inhibiting renal sodium glucose transporter 2 and activating the AMPK signaling pathway in db/db mice and high glucose-treated HK-2 cells. Biomed Pharmacother 131: 110684.
Haga, T. (2014). Molecular properties of the high-affinity choline transporter CHT1. J Biochem 156: 181-194.
Halestrap, A.P. (2013). Monocarboxylic acid transport. Compr Physiol 3: 1611-1643.
Holling, T., S. Nampoothiri, B. Tarhan, P.E. Schneeberger, K.P. Vinayan, D. Yesodharan, A.G. Roy, P. Radhakrishnan, M. Alawi, L. Rhodes, K.M. Girisha, P.B. Kang, and K. Kutsche. (2022). Novel biallelic variants expand the SLC5A6-related phenotypic spectrum. Eur J Hum Genet. [Epub: Ahead of Print]
Hopkins AP., Hawkhead JA. and Thomas GH. (2013). Transport and catabolism of the sialic acids N-glycolylneuraminic acid and 3-keto-3-deoxy-D-glycero-D-galactonononic acid by Escherichia coli K-12. FEMS Microbiol Lett. 347(1):14-22.
Hosie, A.H., D. Allaway, and P.S. Poole. (2002). A monocarboxylate permease of Rhizobium leguminosarum is the first member of a new subfamily of transporters. J. Bacteriol. 184: 5436-5448.
Hoşnut, F.&.#.2.1.4.;., A.R. Janecke, G. Şahin, G.F. Vogel, N.G. Lafcı, P. Bichler, T. Müller, L.A. Huber, T. Valovka, and A.&.#.2.2.0.;. Aksu. (2023). Variants in Turkish Patients with Congenital Glucose-Galactose Malabsorption. Genes (Basel) 14:.
Huc-Brandt, S., D. Marcellin, F. Graslin, O. Averseng, L. Bellanger, P. Hivin, E. Quemeneur, C. Basquin, V. Navarro, T. Pourcher, and E. Darrouzet. (2011). Characterisation of the purified human sodium/iodide symporter reveals that the protein is mainly present in a dimeric form and permits the detailed study of a native C-terminal fragment. Biochim. Biophys. Acta. 1808: 65-77.
Jackowski, S. and J.H. Alix. (1990). Cloning, sequence, and expression of the pantothenate permease (panF) gene of Escherichia coli. J. Bacteriol. 172: 3842-3848.
Jiang, X., D.D. Loo, B.A. Hirayama, and E.M. Wright. (2012). The importance of being aromatic: π interactions in sodium symporters. Biochemistry 51: 9480-9487.
Johnson, D.A., S.G. Tetu, K. Phillippy, J. Chen, Q. Ren, and I.T. Paulsen. (2008). High-throughput phenotypic characterization of Pseudomonas aeruginosa membrane transport genes. PLoS Genet 4: e1000211.
Jung, H. (2002). The sodium/substrate symporter family: structural and functional features. FEBS Lett. 529: 73-77.
Jung, H., D. Hilger, and M. Raba. (2012). The Na+/L-proline transporter PutP. Front Biosci 17: 745-759.
Jung, H., R. Rübenhagen, S. Tebbe, K. Leifker, N. Tholema, M. Quick, and R. Schmid. (1998). Topology of the Na+/proline transporter of Escherichia coli. J. Biol. Chem. 273: 26400-26407.
Kanbay, M., M.C. Bulbul, S. Copur, B. Afsar, A.A. Sag, D. Siriopol, M. Kuwabara, S. Badarau, A. Covic, and A. Ortiz. (2021). Therapeutic implications of shared mechanisms in non-alcoholic fatty liver disease and chronic kidney disease. J Nephrol 34: 649-659.
Kashiwagi, K. and K. Igarashi. (2011). Identification and assays of polyamine transport systems in Escherichia coli and Saccharomyces cerevisiae. Methods Mol Biol 720: 295-308.
Kojima, S., A. Bohner, and N. von Wirén. (2006). Molecular mechanisms of urea transport in plants. J. Membr. Biol. 212: 83-91.
Kojima, S., A. Bohner, B. Gassert, L. Yuan, and N. von Wirén. (2007). AtDUR3 represents the major transporter for high-affinity urea transport across the plasma membrane of nitrogen-deficient Arabidopsis roots. Plant J. 52: 30-40.
Korycinski M., Albrecht R., Ursinus A., Hartmann MD., Coles M., Martin J., Dunin-Horkawicz S. and Lupas AN. (2015). STAC--A New Domain Associated with Transmembrane Solute Transport and Two-Component Signal Transduction Systems. J Mol Biol. 427(20):3327-39.
Kumar, A., M.A. Faiq, V. Pareek, K. Raza, R.K. Narayan, P. Prasoon, P. Kumar, M. Kulandhasamy, C. Kumari, K. Kant, H.N. Singh, R. Qadri, S.N. Pandey, and S. Kumar. (2020). Relevance of SARS-CoV-2 related factors ACE2 and TMPRSS2 expressions in gastrointestinal tissue with pathogenesis of digestive symptoms, diabetes-associated mortality, and disease recurrence in COVID-19 patients. Med Hypotheses 144: 110271.
Kwan, R., P. Das, N. Gerrebos, J. Li, X.Y. Wang, G. DeBoer, V. Emnacen-Pankhurst, S. Lin, R. Feng, S. Goodchild, and L.E. Sojo. (2024). Development and application of a multiple reaction monitoring method for the simultaneous quantification of sodium channels Na 1.1, Na 1.2, and Na 1.6 in solubilized membrane proteins from stable HEK293 cell lines, rodents, and human brain tissues. Rapid Commun Mass Spectrom 38: e9672.
Lechner, M.G. and G.A. Brent. (2024). A New Twist on a Classic: Enhancing Radioiodine Uptake in Advanced Thyroid Cancer. Clin Cancer Res. [Epub: Ahead of Print]
Li, S., J. Liu, Z. Li, L. Wang, W. Gao, Z. Zhang, and C. Guo. (2020). Sodium-dependent glucose transporter 1 and glucose transporter 2 mediate intestinal transport of quercetrin in Caco-2 cells. Food Nutr Res 64:.
Li, W., J.P. Nicola, L.M. Amzel, and N. Carrasco. (2013). Asn441 plays a key role in folding and function of the Na+/I- symporter (NIS). FASEB J. 27: 3229-3238.
Li, Z. (2019). Further insights into cardiovascular outcomes in diabetic and non-diabetic states: inhibition of sodium-glucose co-transports. Cardiovasc Endocrinol Metab 8: 90-95.
Liang, H., X. Ge, M. Ren, L. Zhang, D. Xia, J. Ke, and L. Pan. (2021). Molecular characterization and nutritional regulation of sodium-dependent glucose cotransporter 1 (Sglt1) in blunt snout bream (Megalobrama amblycephala). Sci Rep 11: 13962.
Liang, X., F. Yan, Y. Gao, M. Xiong, H. Wang, K. Onxayvieng, R. Tang, L. Li, X. Zhang, W. Chi, M. Piria, M.M. Fuka, A. Gavrilović, and D. Li. (2020). Sugar transporter genes in grass carp (Ctenopharyngodon idellus): molecular cloning, characterization, and expression in response to different stocking densities. Fish Physiol Biochem. [Epub: Ahead of Print]
Liu GW., Sun AL., Li DQ., Athman A., Gilliham M. and Liu LH. (2015). Molecular identification and functional analysis of a maize (Zea mays) DUR3 homolog that transports urea with high affinity. Planta. 241(4):861-74.
Liu, T., B. Lo, P. Speight, and M. Silverman. (2008). Transmembrane IV of the high-affinity sodium-glucose cotransporter participates in sugar binding. Am. J. Physiol. Cell Physiol. 295: C64-72.
Llorente-Esteban, A., R.W. Manville, A. Reyna-Neyra, G.W. Abbott, L.M. Amzel, and N. Carrasco. (2020). Allosteric regulation of mammalian Na/I symporter activity by perchlorate. Nat Struct Mol Biol 27: 533-539.
Ma, Y., X. Chen, T. Diao, Y. Leng, X. Lai, and X. Wei. (2022). The Effect of Ferulic Acid-Grafted Chitosan (FA-g-CS) on the Transmembrane Transport of Anthocyanins by and. Foods 11:.
Marcobal, A.M., B.R. McConnell, R.A. Drexler, K.M. Ng, M.X. Maldonado-Gomez, A.M.S. Conner, C.G. Vierra, N. Krishnakumar, H.M. Gerber, J.K.A. Garcia, J.P. Cerney, and M.J. Amicucci. (2024). Highly Soluble β-Glucan Fiber Modulates Mechanisms of Blood Glucose Regulation and Intestinal Permeability. Nutrients 16:.
Martín, M. and J.P. Nicola. (2021). Impact of the Mutational Landscape of the Sodium/Iodide Symporter in Congenital Hypothyroidism. Thyroid 31: 1776-1785.
Mayer, F.L., D. Wilson, I.D. Jacobsen, P. Miramón, K. Große, and B. Hube. (2012). The Novel Candida albicans Transporter Dur31 Is a Multi-Stage Pathogenicity Factor. PLoS Pathog 8: e1002592.
Mazier, S., M. Quick, and L. Shi. (2011). Conserved tyrosine in the first transmembrane segment of solute:sodium symporters is involved in Na+-coupled substrate co-transport. J. Biol. Chem. 286: 29347-29355.
Mérigout, P., M. Lelandais, F. Bitton, J.P. Renou, X. Briand, C. Meyer, and F. Daniel-Vedele. (2008). Physiological and transcriptomic aspects of urea uptake and assimilation in Arabidopsis plants. Plant Physiol. 147: 1225-1238.
Miyauchi S., Gopal E., Babu E., Srinivas SR., Kubo Y., Umapathy NS., Thakkar SV., Ganapathy V. and Prasad PD. (2010). Sodium-coupled electrogenic transport of pyroglutamate (5-oxoproline) via SLC5A8, a monocarboxylate transporter. Biochim Biophys Acta. 1798(6):1164-71.
Miyauchi, S., E. Gopal, Y.-J. Fei, and V. Ganapathy. (2004). Functional identification of SLC5A8, a tumor suppressor down-regulated in colon cancer, as a Na+-coupled transporter for short-chain fatty acids. J. Biol. Chem. 279: 13293-13296.
Moses, S., T. Sinner, A. Zaprasis, N. Stöveken, T. Hoffmann, B.R. Belitsky, A.L. Sonenshein, and E. Bremer. (2012). Proline utilization by Bacillus subtilis: uptake and catabolism. J. Bacteriol. 194: 745-758.
Naftalin, R.J. (2008). Osmotic water transport with glucose in GLUT2 and SGLT. Biophys. J. 94: 3912-3923.
Nagata, K. and Y. Hata. (2006). Substrate specificity of a chimera made from Xenopus SGLT1-like protein and rabbit SGLT1. Biochim. Biophys. Acta. 1758: 747-754.
Nicola, J.P., C. Basquin, C. Portulano, A. Reyna-Neyra, M. Paroder, and N. Carrasco. (2009). The Na+/I- symporter mediates active iodide uptake in the intestine. Am. J. Physiol. Cell Physiol. 296: C654-662.
Nishijyo, T., D. Haas, and Y. Itoh. (2001). The CbrA-CbrB two-component regulatory system controls the utilization of multiple carbon and nitrogen sources in Pseudomonas aeruginosa. Mol. Microbiol. 40: 917-931.
Niu, Y., R. Liu, C. Guan, Y. Zhang, Z. Chen, S. Hoerer, H. Nar, and L. Chen. (2022). Structural basis of inhibition of the human SGLT2-MAP17 glucose transporter. Nature 601: 280-284.
Okuda T., Osawa C., Yamada H., Hayashi K., Nishikawa S., Ushio T., Kubo Y., Satou M., Ogawa H. and Haga T. (2012). Transmembrane topology and oligomeric structure of the high-affinity choline transporter. J Biol Chem. 287(51):42826-34.
Okuda, T. and T. Haga. (2000). Functional characterization of the human high-affinity choline transporter. FEBS Lett. 484: 92-97.
Okuda, T., T. Haga, Y. Kanai, H. Endou, T. Ishihara, and I. Katsura. (2000). Identification and characterization of the high-affinity choline transporter. Nature Neurosci. 3: 120-125.
Pao, G.M. and M.H. Saier, Jr. (1995). Response regulators of bacterial signal transduction systems: selective domain shuffling during evolution. J. Molec. Evol. 40: 136-154.
Paroder-Belenitsky, M., M.J. Maestas, O. Dohán, J.P. Nicola, A. Reyna-Neyra, A. Follenzi, E. Dadachova, S. Eskandari, L.M. Amzel, and N. Carrasco. (2011). Mechanism of anion selectivity and stoichiometry of the Na+/I- symporter (NIS). Proc. Natl. Acad. Sci. USA 108: 17933-17938.
Perez, C. and C. Ziegler. (2013). Mechanistic aspects of sodium-binding sites in LeuT-like fold symporters. Biol Chem 394: 641-648.
Pi, B.K., A.J. Lee, S.H. Nam, K.W. Chung, and B.O. Choi. (2025). SLC5A6 Mutations in Axonal Sensorimotor Polyneuropathy Patients Concurrent With Sodium Dependent Multivitamin Transporter Deficiency and Improved Effects by Multivitamin Therapy. J Peripher Nerv Syst 30: e70030.
Plata C., C.R. Sussman, A. Sindic, J.O. Liang, D.B. Mount, Z.M. Josephs, M.H. Chang, M.F. Romero. (2007). Zebrafish Slc5a12 encodes an electroneutral sodium monocarboxylate transporter (SMCTn). A comparison with the electrogenic SMCT (SMCTe/Slc5a8). J. Biol. Chem. 282: 11996-12009.
Portulano, C., M. Paroder-Belenitsky, and N. Carrasco. (2014). The Na+/I(-) Symporter (NIS): Mechanism and Medical Impact. Endocr Rev 35: 106-149.
Prasad, P.D., H. Wang, R. Kekuda, T. Fujita, Y.-J. Fei, L.D. Devoe, F.H. Leibach, and V. Ganapathy. (1998). Cloning and functional expression of a cDNA encoding a mammalian sodium-dependent vitamin transporter mediating the uptake of pantothenate, biotin, and lipoate. J. Biol. Chem. 273: 7501-7506.
Quick, M., D.D.F. Loo, and E.M. Wright. (2001). Neutralization of a conserved amino acid residue in the human Na+/glucose transporter (hSGLT1) generates a glucose-gated H+ channel. J. Biol. Chem. 276: 1728-1734.
Raba, M., S. Dunkel, D. Hilger, K. Lipiszko, Y. Polyhach, G. Jeschke, S. Bracher, J.P. Klare, M. Quick, H. Jung, and H.J. Steinhoff. (2014). Extracellular Loop 4 of the Proline Transporter PutP Controls the Periplasmic Entrance to Ligand Binding Sites. Structure 22: 769-780.
Reizer, J., A. Reizer, and M.H. Saier, Jr. (1991). The Na+/pantothenate symporter (PanF) of Escherichia coli is homologous to the Na+/proline symporter (PutP) of E. coli and the Na+/glucose symporters of mammals. Res. Microbiol. 141: 1069-1072.
Reizer, J., A. Reizer, and M.H. Saier, Jr. (1994). A functional superfamily of sodium/solute symporters. Biochim. Biophys. Acta 1197: 133-166.
Reyna-Neyra, A., L. Jung, M. Chakrabarti, M. Suarez, L.M. Amzel, and N. Carrasco. (2021). The iodide transport defect-causing Y348D mutation in the Na/I symporter (NIS) renders the protein intrinsically inactive and impairs its targeting to the plasma membrane. Thyroid. [Epub: Ahead of Print]
Rivera-Ordaz, A., S. Bracher, S. Sarrach, Z. Li, L. Shi, M. Quick, D. Hilger, R. Haas, and H. Jung. (2013). The Sodium/Proline Transporter PutP of Helicobacter pylori. PLoS One 8: e83576.
Rodionov, D.A., C. Yang, X. Li, I.A. Rodionova, Y. Wang, A.Y. Obraztsova, O.P. Zagnitko, R. Overbeek, M.F. Romine, S. Reed, J.K. Fredrickson, K.H. Nealson, and A.L. Osterman. (2010). Genomic encyclopedia of sugar utilization pathways in the Shewanella genus. BMC Genomics 11: 494.
Sanguinetti, M., A. Iriarte, S. Amillis, M. Marín, H. Musto, and A. Ramón. (2019). A pair of non-optimal codons are necessary for the correct biosynthesis of the urea transporter, UreA. R Soc Open Sci 6: 190773.
Sanguinetti, M., S. Amillis, S. Pantano, C. Scazzocchio, and A. Ramón. (2014). Modelling and mutational analysis of Aspergillus nidulans UreA, a member of the subfamily of urea/H⁺ transporters in fungi and plants. Open Biol 4: 140070.
Sarker, R.I., W. Ogawa, T. Shimamoto, T. Shimamoto, and T. Tsuchiya. (1997). Primary structure and properties of the Na+/glucose symporter (SglS) of Vibrio parahaemolyticus. J. Bacteriol. 179: 1805-1808.
Sasseville, L.J., J.P. Longpré, B. Wallendorff, and J.Y. Lapointe. (2014). The transport mechanism of the human sodium/myo-inositol transporter 2 (SMIT2/SGLT6), a member of the LeuT structural family. Am. J. Physiol. Cell Physiol. 307: C431-441.
Sasseville, L.J., M. Morin, M.J. Coady, R. Blunck, and J.Y. Lapointe. (2016). The Human Sodium-Glucose Cotransporter (hSGLT1) Is a Disulfide-Bridged Homodimer with a Re-Entrant C-Terminal Loop. PLoS One 11: e0154589.
Sever, M. and F. Merzel. (2023). Collective Domain Motion Facilitates Water Transport in SGLT1. Int J Mol Sci 24:.
Sever, M. and F. Merzel. (2023). Influence of SGLT1 Sugar Uptake Inhibitors on Water Transport. Molecules 28:.
Severi, E., A.H. Hosie, J.A. Hawkhead, and G.H. Thomas. (2010). Characterization of a novel sialic acid transporter of the sodium solute symporter (SSS) family and in vivo comparison with known bacterial sialic acid transporters. FEMS Microbiol. Lett. 304: 47-54.
Singh, A.K. and R. Singh. (2020). Cardiovascular outcomes with SGLT-2 inhibitors and GLP-1 receptor agonist in Asians with type 2 diabetes: A systematic review and meta-analysis of cardiovascular outcome trials. Diabetes Metab Syndr 14: 715-722.
Singh, T.D., J.E. Lee, K.H. Son, B.R. Lee, S.K. Kim, D. Gulwani, V. Sarangthem, and Y.H. Jeon. (2023). An Inverse Agonist of Estrogen-Related Receptor Gamma, GSK5182, Enhances Na/I Symporter Function in Radioiodine-Refractory Papillary Thyroid Cancer Cells. Cells 12:.
Spiegelhalter, F. and E. Bremer. (1998). Osmoregulation of the opuE proline transport gene from Bacillus subtilis: contributions of the sigma A- and sigma B-dependent stress-responsive promoters. Mol. Microbiol. 29: 285-296.
Stoupa, A., G. Al Hage Chehade, D. Kariyawasam, C. Tohier, C. Bole-Feysot, P. Nitschke, H. Thibault, M.L. Jullie, M. Polak, and A. Carré. (2020). First case of fetal goitrous hypothyroidism due to SLC5A5/NIS mutations. Eur J Endocrinol 183: K1-K5.
Su, X., R. Li, K.F. Kong, and J.S. Tsang. (2016). Transport of haloacids across biological membranes. Biochim. Biophys. Acta. 1858: 3061-3070.
Tatsumi KI., Fujiwara H., Tanaka S. and Amino N. (201). Characterization of Thr-354 in the human sodium/iodide symporter (NIS) by site-directed mutagenesis. Endocr J. 57(11):997-9.
Turk, E. and E.M. Wright. (1997). Membrane topology motifs in the SGLT cotransporter family. J. Membr. Biol. 159: 1-20.
Turk, E., O. Kim, J. le Coutre, J.P. Whitelegge, S. Eskandari, J.T. Lam, M. Kreman, G. Zampighi, K.F. Faull, and E.M. Wright. (2000). Molecular characterization of Vibrio parahaemolyticus vSGLT: a model for sodium-coupled sugar cotransporters. J. Biol. Chem. 275: 25711-25716.
Turk, E., O.K. Gasymov, S. Lanza, J. Horwitz, and E.M. Wright. (2006). A reinvestigation of the secondary structure of functionally active vSGLT, the vibrio sodium/galactose cotransporter. Biochemistry 45: 1470-1479.
Uemura, T., K. Kashiwagi, and K. Igarashi. (2007). Polyamine uptake by DUR3 and SAM3 in Saccharomyces cerevisiae. J. Biol. Chem. 282: 7733-7741.
Vadlapudi AD., Vadlapatla RK., Pal D. and Mitra AK. (2012). Functional and molecular aspects of biotin uptake via SMVT in human corneal epithelial (HCEC) and retinal pigment epithelial (D407) cells. AAPS J. 14(4):832-42.
Vadlapudi, A.D., R.K. Vadlapatla, and A.K. Mitra. (2012). Sodium dependent multivitamin transporter (SMVT): a potential target for drug delivery. Curr Drug Targets 13: 994-1003.
Vallari, D.S. and C.O. Rock. (1985). Isolation and characterization of Escherichia coli pantothenate permease (panF) mutants. J. Bacteriol. 164: 136-142.
Veenstra, M., S. Lanza, B.A. Hirayama, E. Turk, and E.M. Wright. (2004). Local conformational changes in the Vibrio Na+/galactose cotransporter. Biochemistry 43: 3620-3627.
Velic, A., J.R. Hirsch, J. Bartel, R. Thomas, R. Schröter, H. Stegemann, B. Edemir, C. August, E. Schlatter, and G. Gabriëls. (2004). Renal transplantation modulates expression and function of receptors and transporters of rat proximal tubules. J Am Soc Nephrol 15: 967-977.
von Blohn, C., B. Kempf, R.M. Kappes, and E. Bremer. (1997). Osmostress response in Bacillus subtilis: characterization of a proline uptake system (OpuE) regulated by high osmolarity and the alternative transcription factor sigma B. Mol. Microbiol. 25: 175-187.
Wang X., Xu X., Ma M., Zhou W., Wang Y. and Yang L. (2012). pH-dependent channel gating in connexin26 hemichannels involves conformational changes in N-terminus. Biochim Biophys Acta. 1818(5):1148-1157.
Wang, H., W. Huang, Y.-J. Fei, H. Xia, T.L. Yang-Feng, F.H. Leibach, L.D. Devoe, V. Ganapathy, and P.D. Prasad. (1999). Human placental Na+-dependent multivitamin transporter. J. Biol. Chem. 274: 14875-14883.
Wang, X.X., J. Levi, Y. Luo, K. Myakala, M. Herman-Edelstein, L. Qiu, D. Wang, Y. Peng, A. Grenz, S. Lucia, E. Dobrinskikh, V.D. D''Agati, H. Koepsell, J.B. Kopp, A. Rosenberg, and M. Levi. (2017). SGLT2 Expression is increased in Human Diabetic Nephropathy: SGLT2 Inhibition Decreases Renal Lipid Accumulation, Inflammation and the Development of Nephropathy in Diabetic Mice. J. Biol. Chem. [Epub: Ahead of Print]
Wargacki, A.J., E. Leonard, M.N. Win, D.D. Regitsky, C.N. Santos, P.B. Kim, S.R. Cooper, R.M. Raisner, A. Herman, A.B. Sivitz, A. Lakshmanaswamy, Y. Kashiyama, D. Baker, and Y. Yoshikuni. (2012). An engineered microbial platform for direct biofuel production from brown macroalgae. Science 335: 308-313.
Watanabe, A., S. Choe, V. Chaptal, J.M. Rosenberg, E.M. Wright, M. Grabe, and J. Abramson. (2010). The mechanism of sodium and substrate release from the binding pocket of vSGLT. Nature 468: 988-991.
Watanabe, Y., R.S. Ebrhim, M.A. Abdullah, and R.E. Weiss. (2018). A Novel Missense Mutation in the SLC5A5 Gene in a Sudanese Family with Congenital Hypothyroidism. Thyroid 28: 1068-1070.
Weston, E., F. Pangilinan, S. Eaton, M. Orford, K.Y. Leung, A.J. Copp, J.L. Mills, A.M. Molloy, L.C. Brody, and N. Greene. (2022). Investigating Genetic Determinants of Plasma Inositol Status in Adult Humans. J Nutr 152: 2333-2342.
Wilson MC., Meredith D., Bunnun C., Sessions RB. and Halestrap AP. (2009). Studies on the DIDS-binding site of monocarboxylate transporter 1 suggest a homology model of the open conformation and a plausible translocation cycle. J Biol Chem. 284(30):20011-21.
Xie, Z., E. Turk, and E.M. Wright. (2000). Characterization of the Vibrio parahaemolyticus Na+/glucose cotransporter: a bacterial member of the sodium/glucose transporter (SGLT) family. J. Biol Chem. 275: 25959-25964.
Xiong, Y., D. Delic, S. Zeng, X. Chen, C. Chu, A.A. Hasan, B.K. Krämer, T. Klein, L. Yin, and B. Hocher. (2022). Regulation of SARS CoV-2 host factors in the kidney and heart in rats with 5/6 nephrectomy-effects of salt, ARB, DPP4 inhibitor and SGLT2 blocker. BMC Nephrol 23: 117.
Yoshida, K., H. Yamaguchi, M. Kinehara, Y.H. Ohki, Y. Nakaura, and Y. Fujita. (2003). Identification of additional TnrA-regulated genes of Bacillus subtilis associated with a TnrA box. Mol. Microbiol. 49: 157-165.
Zhang, C.X., J.X. Zhang, L. Yang, C.R. Zhang, F. Cheng, R.J. Zhang, Y. Fang, Z. Wang, F.Y. Wu, P.Z. Li, J. Liang, R. Li, and H.D. Song. (2021). Novel Compound Heterozygous Pathogenic Mutations of in a Chinese Patient With Congenital Hypothyroidism. Front Endocrinol (Lausanne) 12: 620117.
Zhuge, X., Y. Sun, M. Jiang, J. Wang, F. Tang, F. Xue, J. Ren, W. Zhu, and J. Dai. (2019). Acetate metabolic requirement of avian pathogenic Escherichia coli promotes its intracellular proliferation within macrophage. Vet Res 50: 31.